Caption: The figure depicts the pathways activated by 12-LOX in the pancreatic islet beta cell in response to elevated glucose levels, saturated free fatty acids, or PIC. 12-LOX activation leads to the production of pro-inflammatory lipid intermediates (12(S)-hydroperoxyeicosatetraenoic acid and 12(S)-HETE). These intermediates trigger subsequent inflammatory pathways mediated by c-Jun N-terminal kinase, p38-MAPK, and NOX. 12(S)-HETE prevents translocation of Nrf2 as well. Signaling through these pathways leads to increased ROS, oxidative stress, ER stress, which eventually cause beta cell dysfunction and death. Although not depicted in this diagram, other lipid mediators such as LPA and LPC contribute to MCP-1 mediated chemotaxy; ceramides contribute to beta-cell death, etc. FFAR, free fatty acid receptor; PLA, phospholipase A2; PGE2, prostaglandin E2; MCP1, monocyte chemoattractant protein 1.
Paper: Role of the 12-Lipoxygenase Pathway in Diabetes Pathogenesis and Complications. A.D. Dobrian, et al. Pharmacol Ther. ;195:100-110. PMC6397662, F2
Pathway figure: Role of 12-LOX and metabolites in beta cell demise
